Malondialdehyde (part 2 of 8)
Mus musculus, Comparative Toxicogenomics Database, MeSH D008315

- Isoflurane inhibits the reaction [[[Glucose deficiency co-treated with Oxygen deficiency] results in increased detection of oxidative stress] which results in increased abundance of Malondialdehyde], in Cerebral Cortex, Neurons, Cells, Cultured (PMID 33508982)
- [[Isoniazid co-treated with Rifampin] results in increased detection of oxidative stress] which results in increased abundance of Malondialdehyde, in Liver (PMID 32633153)
- kaempferol inhibits the reaction [[lipopolysaccharide, Escherichia coli O111 B4 results in increased detection of oxidative stress] which results in increased abundance of Malondialdehyde], in Lung (PMID 38823539)
- lac dye inhibits the reaction [[Dietary Fats results in increased detection of oxidative stress] which results in increased abundance of Malondialdehyde], in Liver (PMID 36828244)
- [[lead acetate results in increased abundance of Lead] which results in increased detection of oxidative stress] which results in increased abundance of Malondialdehyde, in Liver (PMID 38180308)
- [Lead results in increased detection of oxidative stress] which results in increased abundance of Malondialdehyde, in Podocytes (PMID 32678766)
- [LEPR protein affects detection of oxidative stress] which affects the abundance of Malondialdehyde, in Liver (PMID 36880193)
- [lipopolysaccharide, E coli O55-B5 results in increased detection of oxidative stress] which results in increased abundance of Malondialdehyde, in Lung (PMID 37369159, 38454815)
- [lipopolysaccharide, E coli O55-B5 results in increased detection of oxidative stress] which results in increased abundance of Malondialdehyde, in Serum (PMID 37369159)
- [lipopolysaccharide, Escherichia coli O111 B4 results in increased detection of oxidative stress] which results in increased abundance of Malondialdehyde, in Lung (PMID 38823539)
- [Lipopolysaccharides results in increased detection of oxidative stress] which results in increased abundance of Malondialdehyde, in Kidney (PMID 37436358)
- liquiritin inhibits the reaction [[1-Naphthylisothiocyanate results in increased detection of oxidative stress] which results in increased abundance of Malondialdehyde], in Liver (PMID 36008890)
- Lycopene inhibits the reaction [[Atrazine results in increased detection of oxidative stress] which results in increased abundance of Malondialdehyde], in Cerebrum (PMID 36216167)
- Lycopene inhibits the reaction [[Diethylhexyl Phthalate results in increased detection of oxidative stress] which results in increased abundance of Malondialdehyde], in Spleen (PMID 35917956)
- [Matrines affects detection of oxidative stress] which results in increased abundance of Malondialdehyde, in Kidney (PMID 37075934)
- [Matrines results in increased detection of oxidative stress] which results in increased abundance of Malondialdehyde, in Liver (PMID 37716422)
- Melatonin inhibits the reaction [[3,4,5,3',4'-pentachlorobiphenyl results in increased detection of oxidative stress] which results in increased abundance of Malondialdehyde], in Colon (PMID 37598416)
- Melatonin inhibits the reaction [[bisphenol A results in increased detection of oxidative stress] which results in increased abundance of Malondialdehyde], in Colon (PMID 36633214)
- Melatonin inhibits the reaction [[Dibutyl Phthalate results in increased detection of oxidative stress] which results in increased abundance of Malondialdehyde], in Ovary (PMID 37277016)
- Melatonin inhibits the reaction [[[nickel chloride results in increased abundance of Nickel] which affects detection of oxidative stress] which results in increased abundance of Malondialdehyde], in Neurons, Cell Line, Tumor (PMID 35568058)
- Melatonin inhibits the reaction [[[nickel chloride results in increased abundance of Nickel] which affects detection of oxidative stress] which results in increased abundance of Malondialdehyde], in Brain (PMID 35568058)
- [Mercuric Chloride results in increased detection of oxidative stress] which results in increased abundance of Malondialdehyde, in Liver (PMID 37172713)
- [Mercury results in increased detection of oxidative stress] which results in increased abundance of Malondialdehyde, in Intestine, Small (PMID 37137463)
- [Mercury results in increased detection of oxidative stress] which results in increased abundance of Malondialdehyde, in Colon (PMID 37137463)
- Metformin inhibits the reaction [[Streptozocin results in increased detection of oxidative stress] which results in increased abundance of Malondialdehyde], in Kidney (PMID 34649470)
- [Methamphetamine results in increased detection of oxidative stress] which results in increased abundance of Malondialdehyde, in Kidney (PMID 37567421)
- [Methamphetamine results in increased detection of oxidative stress] which results in increased abundance of Malondialdehyde, in Retina, Photoreceptor Cells, Cell Line, Tumor (PMID 31928234)
- [Methotrexate results in increased detection of oxidative stress] which results in increased abundance of Malondialdehyde, in Kidney (PMID 33845614)
- [Methotrexate results in increased detection of oxidative stress] which results in increased abundance of Malondialdehyde, in Erythrocytes (PMID 33845614)
- [Methotrexate results in increased detection of oxidative stress] which results in increased abundance of Malondialdehyde, in Liver (PMID 33845614)
- [methylmercuric chloride results in increased detection of oxidative stress] which results in increased abundance of Malondialdehyde, in Intestines (PMID 39921560)
- [Methylmercury Compounds results in increased detection of oxidative stress] which results in increased abundance of Malondialdehyde, in Intestine, Small (PMID 37137463)
- [Methylmercury Compounds results in increased detection of oxidative stress] which results in increased abundance of Malondialdehyde, in Colon (PMID 37137463)
- [Methylphenidate results in increased detection of oxidative stress] which results in increased abundance of Malondialdehyde, in Retina, Cell Line, Tumor (PMID 32748667)
- MIAT affects the reaction [[1-Methyl-4-phenylpyridinium results in increased detection of oxidative stress] which results in increased abundance of Malondialdehyde], in Mesencephalon, Dopaminergic Neurons, Cell Line (PMID 34967706)
- [[Microplastics results in increased abundance of Polystyrenes] which results in increased detection of oxidative stress] which results in increased abundance of Malondialdehyde, in Liver (PMID 39967350)
- [[Microplastics results in increased abundance of Polystyrenes] which results in increased detection of oxidative stress] which results in increased abundance of Malondialdehyde, in Colon (PMID 39967350)
- [[[Microplastics results in increased abundance of [Polyvinyl Chloride co-treated with Polyethylene]] co-treated with [lead acetate results in increased abundance of Lead]] results in increased detection of oxidative stress] which results in increased abundance of Malondialdehyde, in Liver (PMID 38180308)
- [Microplastics results in increased abundance of [Polyvinyl Chloride co-treated with Polyethylene]] promotes the reaction [[[lead acetate results in increased abundance of Lead] which results in increased detection of oxidative stress] which results in increased abundance of Malondialdehyde], in Liver (PMID 38180308)
- Mirtazapine inhibits the reaction [[phenylhydrazine results in increased detection of oxidative stress] which results in increased abundance of Malondialdehyde], in Testis (PMID 38740240)
- Mirtazapine promotes the reaction [Quercetin inhibits the reaction [[phenylhydrazine results in increased detection of oxidative stress] which results in increased abundance of Malondialdehyde]], in Testis (PMID 38740240)
- neohesperidin inhibits the reaction [[Dietary Fats results in increased detection of oxidative stress] which results in increased abundance of Malondialdehyde], in Liver (PMID 32759940)
- NFE2L2 protein affects the reaction [baicalin inhibits the reaction [[[1-Methyl-4-phenylpyridinium co-treated with SNCA protein] results in increased detection of oxidative stress] which results in increased abundance of Malondialdehyde]], in Microglia, Cell Line, Transformed (PMID 38016618)
- NFE2L2 protein affects the reaction [[Methamphetamine results in increased detection of oxidative stress] which results in increased abundance of Malondialdehyde], in Kidney (PMID 37567421)
- Niacin inhibits the reaction [[ferric ammonium citrate results in increased detection of oxidative stress] which results in increased abundance of Malondialdehyde], in Skull, Osteoblasts, Cell Line (PMID 38081572)
- [[nickel chloride results in increased abundance of Nickel] which affects detection of oxidative stress] which results in increased abundance of Malondialdehyde, in Neurons, Cell Line, Tumor (PMID 35568058)
- [[nickel chloride results in increased abundance of Nickel] which affects detection of oxidative stress] which results in increased abundance of Malondialdehyde, in Brain (PMID 35568058)
- [[nickel chloride results in increased abundance of Nickel] which results in increased detection of oxidative stress] which results in increased abundance of Malondialdehyde, in Lung (PMID 38488660)
- OTUD7B protein inhibits the reaction [[Doxorubicin results in increased detection of oxidative stress] which results in increased abundance of Malondialdehyde], in Serum (PMID 36639017)
- OTUD7B protein inhibits the reaction [[Doxorubicin results in increased detection of oxidative stress] which results in increased abundance of Malondialdehyde], in Heart (PMID 36639017)
- [Ovalbumin results in increased detection of oxidative stress] which results in increased abundance of Malondialdehyde (PMID 37195255)
- [Oxaliplatin results in increased detection of oxidative stress] which results in increased abundance of Malondialdehyde, in Serum (PMID 36812960)
- P5091 promotes the reaction [[Arsenic results in increased detection of oxidative stress] which results in increased abundance of Malondialdehyde], in Liver (PMID 35821281)
- [Paraquat results in increased detection of oxidative stress] which results in increased abundance of Malondialdehyde, in Lung (PMID 34455893)
- [Paraquat results in increased detection of oxidative stress] which results in increased abundance of Malondialdehyde, in Jejunum (PMID 34811946)
- [Particulate Matter results in increased detection of oxidative stress] which results in increased abundance of Malondialdehyde, in Lung (PMID 37839514)
- Patulin promotes the reaction [[Folic Acid results in increased detection of oxidative stress] which results in increased abundance of Malondialdehyde], in Kidney (PMID 35772596)
- [phenylhydrazine results in increased detection of oxidative stress] which results in increased abundance of Malondialdehyde, in Testis (PMID 38740240)
- phillyrin inhibits the reaction [[Streptozocin results in increased detection of oxidative stress] which results in increased abundance of Malondialdehyde], in Kidney (PMID 34649470)
- pirfenidone inhibits the reaction [[1-Naphthylisothiocyanate results in increased detection of oxidative stress] which results in increased abundance of Malondialdehyde], in Liver (PMID 39019095)
- Polystyrenes promotes the reaction [[[Cadmium Chloride results in increased abundance of Cadmium] which results in increased detection of oxidative stress] which results in increased abundance of Malondialdehyde], in Lung (PMID 37022104)
- [ponatinib affects detection of oxidative stress] which results in decreased abundance of Malondialdehyde (PMID 34699866)
- PRKN protein affects the reaction [[Aflatoxin B1 results in increased detection of oxidative stress] which results in increased abundance of Malondialdehyde], in Kidney (PMID 35304092)
- pyrrolidine dithiocarbamic acid inhibits the reaction [diisononyl phthalate promotes the reaction [[Fluorescein-5-isothiocyanate results in increased detection of oxidative stress] which results in increased abundance of Malondialdehyde]], in Ear (PMID 27863430)
- pyrrolidine dithiocarbamic acid inhibits the reaction [diisononyl phthalate promotes the reaction [[Fluorescein-5-isothiocyanate results in increased detection of oxidative stress] which results in increased abundance of Malondialdehyde]], in Spleen (PMID 27863430)
- pyrrolidine dithiocarbamic acid inhibits the reaction [[Fluorescein-5-isothiocyanate results in increased detection of oxidative stress] which results in increased abundance of Malondialdehyde], in Ear (PMID 27863430)
- pyrrolidine dithiocarbamic acid inhibits the reaction [[Fluorescein-5-isothiocyanate results in increased detection of oxidative stress] which results in increased abundance of Malondialdehyde], in Spleen (PMID 27863430)
- Quercetin analog inhibits the reaction [[Indomethacin results in increased detection of oxidative stress] which results in increased abundance of Malondialdehyde], in Stomach (PMID 38447874)
- Quercetin inhibits the reaction [[Indomethacin results in increased detection of oxidative stress] which results in increased abundance of Malondialdehyde], in Stomach (PMID 38447874)
- Quercetin inhibits the reaction [[phenylhydrazine results in increased detection of oxidative stress] which results in increased abundance of Malondialdehyde], in Testis (PMID 38740240)
- Quercetin promotes the reaction [Mirtazapine inhibits the reaction [[phenylhydrazine results in increased detection of oxidative stress] which results in increased abundance of Malondialdehyde]], in Testis (PMID 38740240)
- Resveratrol inhibits the reaction [[Rotenone results in increased detection of oxidative stress] which results in increased abundance of Malondialdehyde], in Microglia, Cell Line, Transformed (PMID 34391968)
- [Rotenone results in increased detection of oxidative stress] which results in increased abundance of Malondialdehyde, in Microglia, Cell Line, Transformed (PMID 34391968)
- S-allylmercapto-N-acetylcysteine inhibits the reaction [[lipopolysaccharide, E coli O55-B5 results in increased detection of oxidative stress] which results in increased abundance of Malondialdehyde], in Lung (PMID 37369159)
- S-allylmercapto-N-acetylcysteine inhibits the reaction [[lipopolysaccharide, E coli O55-B5 results in increased detection of oxidative stress] which results in increased abundance of Malondialdehyde], in Serum (PMID 37369159)
- scutellarin inhibits the reaction [[[Streptozocin co-treated with Dietary Fats] results in increased detection of oxidative stress] which results in increased abundance of Malondialdehyde], in Heart (PMID 34610774)
- [Sevoflurane results in increased detection of oxidative stress] which results in increased abundance of Malondialdehyde, in Hippocampus, Neurons, Cell Line (PMID 35350913)
- [Silicon Dioxide results in increased detection of oxidative stress] which results in increased abundance of Malondialdehyde, in Cerebellum (PMID 39362619)
- Silymarin inhibits the reaction [[Ethanol results in increased detection of oxidative stress] which results in increased abundance of Malondialdehyde], in Liver (PMID 39862944)
- Silymarin inhibits the reaction [[Ethanol results in increased detection of oxidative stress] which results in increased abundance of Malondialdehyde], in Serum (PMID 39862944)
- Sirolimus inhibits the reaction [OTUD7B protein inhibits the reaction [[Doxorubicin results in increased detection of oxidative stress] which results in increased abundance of Malondialdehyde]], in Serum (PMID 36639017)
- Sirolimus inhibits the reaction [OTUD7B protein inhibits the reaction [[Doxorubicin results in increased detection of oxidative stress] which results in increased abundance of Malondialdehyde]], in Heart (PMID 36639017)
- SIRT1 protein affects the reaction [[Doxorubicin results in increased detection of oxidative stress] which results in increased abundance of Malondialdehyde], in Heart (PMID 37030624)
- [[sodium arsenite results in increased abundance of Arsenic] which results in increased detection of oxidative stress] which results in increased abundance of Malondialdehyde, in Colon (PMID 38881217)
- [sodium arsenite results in increased detection of oxidative stress] which results in increased abundance of Malondialdehyde, in Liver (PMID 35679981)
- [sodium arsenite results in increased detection of oxidative stress] which results in increased abundance of Malondialdehyde, in Cerebellum (PMID 39720976)
- ST2825 inhibits the reaction [[Paraquat results in increased detection of oxidative stress] which results in increased abundance of Malondialdehyde], in Jejunum (PMID 34811946)
- [Streptozocin affects detection of oxidative stress] which results in increased abundance of Malondialdehyde, in Liver (PMID 34896238)
- [[Streptozocin co-treated with Dietary Fats] results in increased detection of oxidative stress] which results in increased abundance of Malondialdehyde, in Heart (PMID 34610774)
- [[Streptozocin co-treated with Dietary Fats] results in increased detection of oxidative stress] which results in increased abundance of Malondialdehyde, in Serum (PMID 39579577)
- [Streptozocin results in increased detection of oxidative stress] which results in increased abundance of Malondialdehyde, in Kidney (PMID 34649470)
- [Streptozocin results in increased detection of oxidative stress] which results in increased abundance of Malondialdehyde, in Sciatic Nerve (PMID 39299373)
- [Streptozocin results in increased detection of oxidative stress] which results in increased abundance of Malondialdehyde, in Ganglia, Spinal (PMID 39299373)
- [Streptozocin results in increased detection of oxidative stress] which results in increased abundance of Malondialdehyde, in Spinal Cord (PMID 39299373)
- sulforaphane inhibits the reaction [[Dinitrochlorobenzene results in increased detection of oxidative stress] which results in increased abundance of Malondialdehyde], in Skin (PMID 34651546)
- sulforaphane inhibits the reaction [[Methamphetamine results in increased detection of oxidative stress] which results in increased abundance of Malondialdehyde], in Kidney (PMID 37567421)
- swietenine affects the reaction [[LEPR protein affects detection of oxidative stress] which affects the abundance of Malondialdehyde], in Liver (PMID 36880193)
- tanshinone inhibits the reaction [[Carbon Tetrachloride results in increased detection of oxidative stress] which results in increased abundance of Malondialdehyde], in Liver (PMID 38348705)
- [Telbivudine results in increased detection of oxidative stress] which results in increased abundance of Malondialdehyde, in Quadriceps Muscle (PMID 37659625)
- timosaponin B-II inhibits the reaction [[Ethanol results in increased detection of oxidative stress] which results in increased abundance of Malondialdehyde], in Liver (PMID 39862944)
- timosaponin B-II inhibits the reaction [[Ethanol results in increased detection of oxidative stress] which results in increased abundance of Malondialdehyde], in Serum (PMID 39862944)
- timosaponin B-II inhibits the reaction [[Ethanol results in increased detection of oxidative stress] which results in increased abundance of Malondialdehyde], in Hepatocytes, Cell Line, Transformed (PMID 39862944)
- [Trichloroethylene results in increased detection of oxidative stress] which results in increased abundance of Malondialdehyde, in Liver (PMID 36849104)
- [triptolide results in increased detection of oxidative stress] which results in increased abundance of Malondialdehyde, in Testis (PMID 38960301)
- [triptolide results in increased detection of oxidative stress] which results in increased abundance of Malondialdehyde, in Spermatocytes, Cell Line (PMID 38960301)
- [tris(chloroethyl)phosphate results in increased detection of oxidative stress] which results in increased abundance of Malondialdehyde, in Liver (PMID 35780845)
- [Valproic Acid co-treated with coenzyme Q10] inhibits the reaction [[Benzene results in increased detection of oxidative stress] which results in increased abundance of Malondialdehyde], in Plasma (PMID 35090963)
- [Valproic Acid results in increased detection of oxidative stress] which results in increased abundance of Malondialdehyde, in Liver (PMID 39147356)
- [[Vehicle Emissions results in increased abundance of Particulate Matter] which results in increased detection of oxidative stress] which results in increased abundance of Malondialdehyde, in Testis, Epithelial Cells, Cell Line, Transformed (PMID 38768936)
- Vincamine inhibits the reaction [[1-Methyl-4-phenyl-1,2,3,6-tetrahydropyridine results in increased detection of oxidative stress] which results in increased abundance of Malondialdehyde], in Substantia Nigra (PMID 38629493)
- XAV939 inhibits the reaction [[Diethylhexyl Phthalate results in increased detection of oxidative stress] which results in increased abundance of Malondialdehyde], in Kidney Glomerulus, Podocytes, Cell Line, Transformed (PMID 39515621)
- [Acrolein results in increased ferroptosis] which results in increased abundance of Malondialdehyde, in Insulin-Secreting Cells, Cell Line (PMID 34813903)
- Agmatine inhibits the reaction [[Valproic Acid results in increased glutathione metabolic process] which results in decreased abundance of Malondialdehyde], in Liver (PMID 30273971)
- Betaine inhibits the reaction [[sodium arsenite results in increased glutathione metabolic process] which results in increased abundance of Malondialdehyde], in Liver (PMID 36087182)
- [sodium arsenite results in increased glutathione metabolic process] which results in increased abundance of Malondialdehyde, in Liver (PMID 36087182)
- [Valproic Acid results in increased glutathione metabolic process] which results in decreased abundance of Malondialdehyde, in Liver (PMID 30273971)
- 1,2-Dihydroxybenzene-3,5-Disulfonic Acid Disodium Salt inhibits the reaction [[1-Methyl-4-phenyl-1,2,3,6-tetrahydropyridine affects lipid catabolic process] which results in increased abundance of Malondialdehyde], in Hippocampus (PMID 33368846)
- 18alpha,20beta-hydroxy-11-oxo-norolean-12-en-3beta-yl-2-O-beta-D-glucopyranurosyl-alpha-D-glucopyranosiduronate magnesium tetrahydrate inhibits the reaction [[Arsenic Trioxide affects lipid catabolic process] which results in increased abundance of Malondialdehyde], in Serum (PMID 33603344)
- [1-Methyl-4-phenyl-1,2,3,6-tetrahydropyridine affects lipid catabolic process] which results in increased abundance of Malondialdehyde, in Hippocampus (PMID 33368846)
- [1-Methyl-4-phenylpyridinium affects lipid catabolic process] which results in increased abundance of Malondialdehyde, in Mesencephalon (PMID 32763437)
- 2-(2,5-difluorophenyl)-5-(2-(methylsulfonyl)-2,6-dihydropyrrolo(3,4-c)pyrazol-5(4H)-yl)tetrahydro-2H-pyran-3-amine inhibits the reaction [[Dietary Fats affects lipid catabolic process] which results in increased abundance of Malondialdehyde], in Liver (PMID 34533252)
- 2-(4-morpholinyl)-8-phenyl-4H-1-benzopyran-4-one inhibits the reaction [SMARCA4A protein inhibits the reaction [[Glucose affects lipid catabolic process] which results in increased abundance of Malondialdehyde]], in Podocytes, Cell Line, Transformed (PMID 33270355)
- 3-(4-chlorophenylselanyl)-1-methyl-1H-indole inhibits the reaction [[Lipopolysaccharides affects lipid catabolic process] which results in increased abundance of Malondialdehyde], in Prefrontal Cortex (PMID 33038329)
- 3-(4-chlorophenylselanyl)-1-methyl-1H-indole inhibits the reaction [[Lipopolysaccharides affects lipid catabolic process] which results in increased abundance of Malondialdehyde], in Hippocampus (PMID 33038329)
- [4-oxy-6-(4-oxybezoyloxy)dauc-8,9-en affects lipid catabolic process] which results in decreased abundance of Malondialdehyde, in Liver (PMID 33501774)
- 4-phenylbutyric acid inhibits the reaction [[titanium dioxide results in increased lipid catabolic process] which results in increased abundance of Malondialdehyde], in Serum (PMID 31298478)
- 4-phenylbutyric acid inhibits the reaction [[titanium dioxide results in increased lipid catabolic process] which results in increased abundance of Malondialdehyde], in Liver (PMID 31298478)
- 4-phenylbutyric acid inhibits the reaction [[titanium dioxide results in increased lipid catabolic process] which results in increased abundance of Malondialdehyde], in NIH 3T3 Cells (PMID 31298478)
- 7-methyl-5-(1-((3-(trifluoromethyl)phenyl)acetyl)-2,3-dihydro-1H-indol-5-yl)-7H-pyrrolo(2,3-d)pyrimidin-4-amine inhibits the reaction [[Acrolein affects lipid catabolic process] which results in increased abundance of Malondialdehyde], in Insulin-Secreting Cells, Cell Line (PMID 34813903)
- acanthoside B inhibits the reaction [[Scopolamine results in increased lipid catabolic process] which results in increased abundance of Malondialdehyde], in Hippocampus (PMID 31077737)
- [Acetaminophen affects lipid catabolic process] which results in increased abundance of Malondialdehyde, in Liver (PMID 31967706, 32040233, 32677766)
- [Acetaminophen affects lipid catabolic process] which results in increased abundance of Malondialdehyde, in Hepatocytes, Cells, Cultured (PMID 33571619)
- [Acetaminophen results in increased lipid catabolic process] which results in increased abundance of Malondialdehyde, in Liver (PMID 31444509, 31524377, 31697998)
- Acetylcysteine inhibits the reaction [[[Aluminum Chloride results in increased abundance of Aluminum] which affects lipid catabolic process] which results in increased abundance of Malondialdehyde], in Femur (PMID 34547296)
- Acetylcysteine inhibits the reaction [[Valproic Acid affects lipid catabolic process] which results in increased abundance of Malondialdehyde], in Liver (PMID 33007364)
- [Acrolein affects lipid catabolic process] which results in increased abundance of Malondialdehyde, in Insulin-Secreting Cells, Cell Line (PMID 34813903)
- [Acrylamide affects lipid catabolic process] which results in increased abundance of Malondialdehyde, in Thymus Gland (PMID 29168405)
- [Acrylamide affects lipid catabolic process] which results in increased abundance of Malondialdehyde, in Spleen (PMID 29168405)
- [Acrylamide affects lipid catabolic process] which results in increased abundance of Malondialdehyde, in Leydig Cells, Cell Line (PMID 28067054)
- [Acrylamide affects lipid catabolic process] which results in increased abundance of Malondialdehyde, in Sertoli Cells, Cell Line (PMID 28067054)
- [Acrylamide results in increased lipid catabolic process] which results in increased abundance of Malondialdehyde, in Leydig Cells, Cell Line (PMID 31081568)
- adelmidrol inhibits the reaction [[dinitrobenzenesulfonic acid affects lipid catabolic process] which results in increased abundance of Malondialdehyde], in Colon (PMID 27625036)
- [Air Pollutants results in increased abundance of Particulate Matter] promotes the reaction [[Lipopolysaccharides affects lipid catabolic process] which results in increased abundance of Malondialdehyde], in Spleen (PMID 35098763)
- [[Air Pollutants results in increased abundance of Particulate Matter] which affects lipid catabolic process] which results in increased abundance of Malondialdehyde, in Kidney (PMID 35098763)
- [[[Air Pollutants results in increased abundance of Particulate Matter] which co-treated with Lipopolysaccharides] affects lipid catabolic process] which results in increased abundance of Malondialdehyde, in Kidney (PMID 35098763)
- [[Air Pollutants results in increased abundance of Particulate Matter] which results in increased lipid catabolic process] which results in increased abundance of Malondialdehyde, in Plasma (PMID 30391838)
- [[Air Pollutants results in increased abundance of Particulate Matter] which results in increased lipid catabolic process] which results in increased abundance of Malondialdehyde, in Brain, Olfactory Bulb (PMID 30391838)
- [[Air Pollutants results in increased abundance of Particulate Matter] which results in increased lipid catabolic process] which results in increased abundance of Malondialdehyde, in Brain, Hippocampus (PMID 30391838)
- [Alginic Acid affects lipid catabolic process] which results in increased abundance of Malondialdehyde, in Granulosa Cells, Cells, Cultured (PMID 35066102)
- alkannin inhibits the reaction [[lipopolysaccharide, Escherichia coli O111 B4 results in increased lipid catabolic process] which results in increased abundance of Malondialdehyde], in Lung (PMID 30924981)
